Pathway figure: PRKCA Overexpression Is Frequent in Young Oral Tongue Squamous Cell Carcinoma Patients and Is Associated with Poor Prognosis
Paper: PRKCA Overexpression Is Frequent in Young Oral Tongue Squamous Cell Carcinoma Patients and Is Associated with Poor Prognosis. Thomas Parzefall, et al. Cancers (Basel). 2021 May;13(9):2082. PMC8123332, F4
Automatic matches of the figure's words to Homo sapiens gene names (unchecked): PRKCA, AKT1, AKT2, AKT3, PIK3CA, PIK3CB, PIK3CD, PIK3CG, PIK3R3, PIK3R4, PIK3R5, PIK3R6, PIK3R1, PIK3R2, ACTA1, ACTA2, ACTB, ACTC1, ACTG1, ACTG2

Caption: Model of the role of PRKCA in tumorigenesis and progression. Activation of PRKCA is known to elicit downstream tumor-promoting effects via the MAPK/Erk and PI3K/Akt signaling pathways in several cancer types [,,,,]. Both pathways are known to promote cell growth, proliferation, migration and invasion. Additionally, MAPK/Erk also promotes angiogenesis and degradation of the extracellular matrix (ECM), while dysregulation of the PI3K/Akt pathway can lead to actin reorganization, improved cellular survival, and inhibition of apoptosis [,]. The tumor-initiating mechanism of PRKCA activation and overexpression is unknown.
